SBML model, repository biomodels-net/path2models: Aldosterone-regulated sodium reabsorption

Organism: Homo sapiens
Annotated as: KEGG hsa04960

Model of “Aldosterone-regulated sodium reabsorption” in “Homo sapiens (human)”
Sodium transport across the tight epithelia of Na+ reabsorbing tissues such as the distal part of the kidney nephron and colon is the major factor determining total-body Na+ levels, and thus, long-term blood pressure. Aldosterone plays a major role in sodium and potassium metabolism by binding to epithelial mineralocorticoid receptors (MR) in the renal collecting duct cells localized in the distal nephron, promoting sodium resorption and potassium excretion. Aldosterone enters a target cell and binds MR, which translocates into the nucleus and regulates gene transcription. Activation of MR leads to increased expression of Sgk-1, which phosphorylates Nedd4-2, an ubiquitin-ligase which targets ENAC to proteosomal degradation. Phosphorylated Nedd4-2 dissociates from ENAC, increasing its apical membrane abundance. Activation of MR also leads to increased expression of Na+/K+-ATPase, thus causing a net increase in sodium uptake from the renal filtrate. The specificity of MR for aldosterone is provided by 11beta-HSD2 by the rapid conversion of cortisol to cortisone in renal cortical collecting duct cells. Recently, besides genomic effects mediated by activated MR, rapid aldosterone actions that are independent of translation and transcription have been documented.
Original Entry
KGML comment: “Creation date: Feb 28, 2011 17:35:32 +0900 (GMT+09:00)”
KGML version was: 0.71

Compartments: Aldosterone-regulated sodium reabsorption (size 1)

Species
- Na+: symbol qual_Na; KEGG C01330; CHEBI:29101. Original Kegg Entry Sodium ion All given names: Sodium cation Na+ Sodium(1+) Sodium ion Formula: Na
- SCNN1: symbol qual_SCNN1; KEGG hsa:6337; KEGG hsa:6338; KEGG hsa:6340; GeneID 6337; GeneID 6338; GeneID 6340; OMIM:600228; OMIM:600760. Original Kegg Entry Description for “SCNN1A, BESC2, ENaCa, ENaCalpha, FLJ21883, SCNEA, SCNN1”: sodium channel, nonvoltage-gated 1 alpha Description for “SCNN1B, BESC1, ENaCb, ENaCbeta, SCNEB”: sodium channel, nonvoltage-gated 1, beta Description for “SCNN1G, BESC3, ENaCg, ENaCgamma, PHA1, SCNEG”: sodium channel, nonvoltage-gated 1, gamma
- FXYD2: symbol qual_FXYD2; KEGG hsa:23439; KEGG hsa:476; KEGG hsa:477; KEGG hsa:478; KEGG hsa:480; KEGG hsa:481; KEGG hsa:482; KEGG hsa:483. Original Kegg Entry Description for “ATP1B4”: ATPase, Na+/K+ transporting, beta 4 polypeptide Description for “ATP1A1, MGC3285, MGC51750”: ATPase, Na+/K+ transporting, alpha 1 polypeptide Description for “ATP1A2, FHM2, MGC59864, MHP2”: ATPase, Na+/K+ transporting, alpha 2 polypeptide (EC:3.6.3.9) Description for “ATP1A3, DYT12, MGC13276, RDP”: ATPase, Na+/K+ transporting, alpha 3 polypeptide Description for “ATP1A4, ATP1A1, ATP1AL2, MGC25056”: ATPase, Na+/K+ transporting, alpha 4 polypeptide (EC:3.6.3.9) Description for “ATP1B1, ATP1B, MGC1798”: ATPase, Na+/K+ transporting, beta 1 polypeptide
- SGK1: symbol qual_SGK1; KEGG hsa:6446; GeneID 6446; OMIM:602958; Ensembl ENSG00000118515; UniProt O00141 SGK1; hgnc HGNC:10810; EC 2.7.11.1. Original Kegg Entry Description for “SGK1, SGK”: serum/glucocorticoid regulated kinase 1 (EC:2.7.11.1)
- Aldosterone: symbol qual_Aldosterone; KEGG C01780; CHEBI:27584. Original Kegg Entry 11beta,21-Dihydroxy-3,20-dioxo-4-pregnen-18-al All given names: Aldosterone 11beta,21-Dihydroxy-3,20-dioxo-4-pregnen-18-al Formula: C21H28O5
- Ubiquitin mediated proteolysis: symbol qual_Ubiquitin_mediated_proteolysis; KEGG hsa04120; GO:0016567. Original Kegg Entry Ubiquitin mediated proteolysis - Homo sapiens (human)
- NR3C2: symbol qual_NR3C2; KEGG hsa:4306; GeneID 4306; OMIM:600983; Ensembl ENSG00000151623; UniProt P08235 NR3C2; UniProt B0ZBF6; UniProt B0ZBF5 NR3C2; UniProt Q2NKL1 NR3C2. Original Kegg Entry Description for “NR3C2, FLJ41052, MCR, MGC133092, MLR, MR, NR3C2VIT”: nuclear receptor subfamily 3, group C, member 2
- KRAS: symbol qual_KRAS; KEGG hsa:3845; GeneID 3845; OMIM:190070; Ensembl ENSG00000133703; UniProt P01116 KRAS; hgnc HGNC:6407. Original Kegg Entry Description for “KRAS, C-K-RAS, K-RAS2A, K-RAS2B, K-RAS4A, K-RAS4B, KI-RAS, KRAS1, KRAS2, NS, NS3, RASK2”: v-Ki-ras2 Kirsten rat sarcoma viral oncogene homolog
- NEDD4L: symbol qual_NEDD4L; KEGG hsa:23327; GeneID 23327; OMIM:606384; Ensembl ENSG00000049759; UniProt Q96PU5 NEDD4L; UniProt B7Z6K0; UniProt Q3LSM7 NEDD4L; UniProt B7Z2P9. Original Kegg Entry Description for “NEDD4L, FLJ33870, KIAA0439, NEDD4-2, NEDD4.2, RSP5, hNEDD4-2”: neural precursor cell expressed, developmentally down-regulated 4-like
- K+: symbol qual_K; KEGG C00238; CHEBI:29103. Original Kegg Entry Potassium ion All given names: Potassium cation K+ Potassium(1+) Potassium ion Formula: K
- FXYD4: symbol qual_FXYD4; KEGG hsa:53828; GeneID 53828; Ensembl ENSG00000150201; UniProt P59646 FXYD4; hgnc HGNC:4028. Original Kegg Entry Description for “FXYD4, CHIF”: FXYD domain containing ion transport regulator 4
- Cortisol: symbol qual_Cortisol; KEGG C00735; CHEBI:17650. Original Kegg Entry Reichstein's substance M All given names: Cortisol Hydrocortisone 11beta,17alpha,21-Trihydroxy-4-pregnene-3,20-dione Kendall's compound F Reichstein's substance M Formula: C21H30O5
- Cortisone: symbol qual_Cortisone; KEGG C00762; CHEBI:16962. Original Kegg Entry Reichstein's substance Fa All given names: Cortisone 17alpha,21-Dihydroxy-4-pregnene-3,11,20-trione Kendall's compound E Reichstein's substance Fa Formula: C21H28O5
- HSD11B: symbol qual_HSD11B; KEGG hsa:3290; KEGG hsa:3291; GeneID 3290; GeneID 3291; OMIM:600713; OMIM:614232; Ensembl ENSG00000117594; Ensembl ENSG00000176387. Original Kegg Entry Description for “HSD11B1, 11-DH, 11-beta-HSD1, HDL, HSD11, HSD11B, HSD11L, MGC13539, SDR26C1”: hydroxysteroid (11-beta) dehydrogenase 1 (EC:1.1.1.146) Description for “HSD11B2, AME, AME1, HSD11K, HSD2, SDR9C3”: hydroxysteroid (11-beta) dehydrogenase 2 (EC:1.1.1.146)
- Steroid hormone biosynthesis: symbol qual_Steroid_hormone_biosynthesis; KEGG hsa00140; GO:0034754. Original Kegg Entry Steroid hormone biosynthesis - Homo sapiens (human)
- INSR: symbol qual_INSR; KEGG hsa:3643; GeneID 3643; OMIM:147670; Ensembl ENSG00000171105; UniProt P06213 INSR; hgnc HGNC:6091; EC 2.7.10.1. Original Kegg Entry Description for “INSR, CD220, HHF5”: insulin receptor (EC:2.7.10.1)
- IRS: symbol qual_IRS; KEGG hsa:3667; KEGG hsa:8471; KEGG hsa:8660; GeneID 3667; GeneID 8471; GeneID 8660; OMIM:147545; OMIM:603510. Original Kegg Entry Description for “IRS1, HIRS-1”: insulin receptor substrate 1 Description for “IRS4, IRS-4, PY160”: insulin receptor substrate 4 Description for “IRS2, IRS-2”: insulin receptor substrate 2
- PIK3: symbol qual_PIK3; KEGG hsa:23533; KEGG hsa:5290; KEGG hsa:5291; KEGG hsa:5293; KEGG hsa:5294; KEGG hsa:5295; KEGG hsa:5296; KEGG hsa:8503. Original Kegg Entry Description for “PIK3R5, F730038I15Rik, FLJ26116, FOAP-2, P101-PI3K, p101”: phosphoinositide-3-kinase, regulatory subunit 5 Description for “PIK3CA, MGC142161, MGC142163, PI3K, p110-alpha”: phosphoinositide-3-kinase, catalytic, alpha polypeptide Description for “PIK3CB, DKFZp779K1237, MGC133043, P110BETA, PI3K, PI3KBETA, PIK3C1”: phosphoinositide-3-kinase, catalytic, beta polypeptide (EC:2.7.1.153) Description for “PIK3CD, P110DELTA, PI3K, p110D”: phosphoinositide-3-kinase, catalytic, delta polypeptide (EC:2.7.1.153) Description for “PIK3CG, PI3CG, PI3K, PI3Kgamma, PIK3”: p
- PDPK1: symbol qual_PDPK1; KEGG hsa:5170; GeneID 5170; OMIM:605213; Ensembl ENSG00000140992; UniProt O15530 PDPK1; hgnc HGNC:8816; EC 2.7.11.1. Original Kegg Entry Description for “PDPK1, MGC20087, MGC35290, PDK1, PRO0461”: 3-phosphoinositide dependent protein kinase-1 (EC:2.7.11.1)
- INS: symbol qual_INS; KEGG hsa:3630; GeneID 3630; OMIM:176730; Ensembl ENSG00000254647; UniProt P01308 INS; hgnc HGNC:6081. Original Kegg Entry Description for “INS, IDDM2, ILPR, IRDN, MODY10”: insulin
- Phosphatidylinositol-3,4,5-trisphosphate: symbol qual_Phosphatidylinositol345trisphosphate; KEGG C05981; CHEBI:16618. Original Kegg Entry 1,2-Diacyl-sn-glycero-3-phospho-(1'-myo-inositol-3',4',5'-bisphosphate) All given names: Phosphatidylinositol-3,4,5-trisphosphate 1-Phosphatidyl-1D-myo-inositol 3,4,5-trisphosphate 1,2-Diacyl-sn-glycero-3-phospho-(1'-myo-inositol-3',4',5'-bisphosphate) Formula: C11H20O22P4R2
- Tight junction: symbol qual_Tight_junction; KEGG hsa04530; GO:0005923. Original Kegg Entry Tight junction - Homo sapiens (human)
- Cl-: symbol qual_Cl; KEGG C00698; CHEBI:17996. Original Kegg Entry Chloride ion All given names: Cl- Chloride Chloride ion Formula: Cl
- IGF1: symbol qual_IGF1; KEGG hsa:3479; GeneID 3479; OMIM:147440; Ensembl ENSG00000017427; UniProt P05019 IGF1; UniProt Q59GC5; UniProt Q5U743; UniProt E9PD02 IGF1. Original Kegg Entry Description for “IGF1, IGF-I, IGF1A, IGFI”: insulin-like growth factor 1 (somatomedin C)
- KCNJ1: symbol qual_KCNJ1; KEGG hsa:3758; GeneID 3758; OMIM:600359; Ensembl ENSG00000151704; UniProt P48048 KCNJ1; hgnc HGNC:6255. Original Kegg Entry Description for “KCNJ1, KIR1.1, ROMK, ROMK1”: potassium inwardly-rectifying channel, subfamily J, member 1
- SFN: symbol qual_SFN; KEGG hsa:2810; GeneID 2810; OMIM:601290; Ensembl ENSG00000175793; UniProt P31947 SFN; hgnc HGNC:10773. Original Kegg Entry Description for “SFN, YWHAS”: stratifin
- cAMP: symbol qual_cAMP; KEGG C00575; CHEBI:17489. Original Kegg Entry cAMP All given names: 3',5'-Cyclic AMP Cyclic adenylic acid Cyclic AMP Adenosine 3',5'-phosphate Adenosine 3',5'-cyclic phosphate cAMP Formula: C10H12N5O6P
- MAPK: symbol qual_MAPK; KEGG hsa:5594; KEGG hsa:5595; GeneID 5594; GeneID 5595; OMIM:176948; OMIM:601795; Ensembl ENSG00000100030; Ensembl ENSG00000102882. Original Kegg Entry Description for “MAPK1, ERK, ERK2, ERT1, MAPK2, P42MAPK, PRKM1, PRKM2, p38, p40, p41, p41mapk”: mitogen-activated protein kinase 1 Description for “MAPK3, ERK-1, ERK1, ERT2, HS44KDAP, HUMKER1A, MGC20180, P44ERK1, P44MAPK, PRKM3, p44-ERK1, p44-MAPK”: mitogen-activated protein kinase 3
- PRKC: symbol qual_PRKC; KEGG hsa:5578; KEGG hsa:5579; KEGG hsa:5582; GeneID 5578; GeneID 5579; GeneID 5582; OMIM:176960; OMIM:176970. Original Kegg Entry Description for “PRKCA, AAG6, MGC129900, MGC129901, PKC-alpha, PKCA, PRKACA”: protein kinase C, alpha Description for “PRKCB, MGC41878, PKC-beta, PKCB, PRKCB1, PRKCB2”: protein kinase C, beta Description for “PRKCG, MGC57564, PKC-gamma, PKCC, PKCG, SCA14”: protein kinase C, gamma (EC:2.7.11.13)
- SLC9A3R2: symbol qual_SLC9A3R2; KEGG hsa:9351; GeneID 9351; OMIM:606553; Ensembl ENSG00000065054; UniProt Q15599 NHERF2; UniProt D3DU85 NHERF2; hgnc HGNC:11076. Original Kegg Entry Description for “SLC9A3R2, E3KARP, MGC104639, NHE3RF2, NHERF-2, NHERF2, OCTS2, SIP-1, SIP1, TKA-1”: solute carrier family 9 (sodium/hydrogen exchanger), member 3 regulator 2

Logical rules
- Cortisone: 
   inputs: Cortisol (regulates)
- NR3C2: 
   inputs: Cortisol (activates)
- NR3C2: 
   inputs: Aldosterone (activates)
- SCNN1: 
   inputs: NR3C2 (activates)
- SGK1: 
   inputs: NR3C2 (activates)
- KRAS: 
   inputs: NR3C2 (activates)
- FXYD4: 
   inputs: NR3C2 (activates)
- FXYD2: 
   inputs: NR3C2 (activates)
- INSR: 
   inputs: INS (activates)
- INSR: 
   inputs: IGF1 (activates)
- IRS: 
   inputs: INSR (activates)
- PIK3: 
   inputs: IRS (activates)
- Phosphatidylinositol-3,4,5-trisphosphate: 
   inputs: PIK3 (activates)
- PDPK1: 
   inputs: Phosphatidylinositol-3,4,5-trisphosphate (activates)
- SGK1: 
   inputs: PDPK1 (activates)
- KCNJ1: 
   inputs: SGK1 (activates)
- NEDD4L: 
   inputs: SGK1 (inhibits)
- SCNN1: 
   inputs: NEDD4L (regulates)
- NEDD4L: 
   inputs: SFN (regulates)
- PIK3: 
   inputs: KRAS (activates)